Reaction: [amino-group carrier protein]-C-terminal-N-(1,4-dicarboxybutan-1-yl)-L-glutamine + ATP = [amino-group carrier protein]-C-terminal-N-(1-carboxy-5-phosphooxy-5-oxopentan-1-yl)-L-glutamine + ADP
Not balanced or not checked.
Compounds:
- [amino-group carrier protein]-C-terminal-N-(1,4-dicarboxybutan-1-yl)-L-glutamine (MNXM1091288; rheaG:9694)
- ATP (MNXM3; chebi:30616), C10H12N5O13P3, charge -4, SMILES NC1=NC=NC2=C1N=CN2[C@@H]1O[C@H](COP(=O)([O-])OP(=O)([O-])OP(=O)([O-])[O-])[C@@H](O)[C@H]1O
- [amino-group carrier protein]-C-terminal-N-(1-carboxy-5-phosphooxy-5-oxopentan-1-yl)-L-glutamine (MNXM1091297; rheaG:9712)
- ADP (MNXM40333; chebi:456216), C10H12N5O10P2, charge -3, SMILES NC1=NC=NC2=C1N=CN2[C@@H]1O[C@H](COP(=O)([O-])OP(=O)([O-])[O-])[C@@H](O)[C@H]1O

The same reaction in each source database:
- Rhea: [amino-group carrier protein]-C-terminal-N-(1,4-dicarboxybutan-1-yl)-L-glutamine + ATP = [amino-group carrier protein]-C-terminal-N-(1-carboxy-5-phosphooxy-5-oxopentan-1-yl)-L-glutamine + ADP

Names: [amino-group carrier protein]-L-2-aminoadipate 6-kinase
EC numbers: 2.7.2.17 ([amino-group carrier protein]-L-2-aminoadipate 6-kinase)
Source identifiers: Rhea 41944
MetaNetX MNXR168093
